A proposed mechanism by which hyperaldosteronism decreases pulmonary endothelial eNOS activation and NO• generation in PAH
Aldosterone Inactivates the Endothelin-B Receptor via a Cysteinyl Thiol Redox Switch to Decrease Pulmonary Endothelial Nitric Oxide Levels and Modulate Pulmonary Arterial Hypertension. Bradley A. Maron, et al. Circulation. ;126(8):963-974. PMC3534848, F8

A proposed mechanism by which hyperaldosteronism decreases pulmonary endothelial eNOS activation and NO• generation in PAH. Hyperaldosteronism (ALDO) in pulmonary arterial hypertension (PAH) may occur via i) endothelin-1 (ET-1)-mediated activation of PPARγ coactivator-1α (PGC-1α)/steroidogenesis factor-1 (SF) to increase CYP11B2 (aldosterone synthase) gene transcription in HPAECs, and/or ii) upregulation of adrenal ALDO synthesis via ET-1 and/or overactivation of the renin-angiotensin pathway. Stimulation of the mineralocorticoid receptor (MR) in HPAECs by ALDO activates NADPH oxidase type 4 (NOX4) to increase levels of hydrogen peroxide (H2O2), which, in turn, oxidatively modifies redox sensitive, functional cysteinyl thiol(s) in the ETB receptor (Cys405) to impair ETB-dependent activation of eNOS and decrease synthesis of nitric oxide (NO•). eNOS, endothelial nitric oxide synthase; R-SOXH, higher oxidative intermediaries of cysteine.

Automatic matches of the figure's words to Homo sapiens gene names (unchecked): TET1, SF, CYP11B2
